Reaction: 2 a plastoquinone (MNXM145579) + 4 hn (MNXM162292) + 2 H2O (WATER) = O2 (MNXM735438) + 2 a plastoquinol (MNXM7678)
Not balanced or not checked.
Compounds:
- a plastoquinone (MNXM145579; chebi:17757), C13H16O2, charge 0, SMILES CC(C)=CCC1=CC(=O)C(C)=C(C)C1=O
- hn (MNXM162292; keggC:C00205)
- H2O (WATER; mnx:WATER), H2O, charge 0, SMILES [H]O[H]
- O2 (MNXM735438; chebi:15379), O2, charge 0, SMILES O=O
- a plastoquinol (MNXM7678; chebi:62192), C13H18O2, charge 0, SMILES CC(C)=CCC1=C(O)C(C)=C(C)C(O)=C1

The same reaction in each source database:
- KEGG: 2 H2O + 2 Plastoquinone + 4 hn <=> Oxygen + 2 Plastoquinol

Names: H2O:plastoquinone reductase (light-dependent); photosystem II
EC numbers: 1.10.3.9 (photosystem II)
Source identifiers: KEGG R09503
MetaNetX MNXR112923
